SNORD115-13 (Homo sapiens): relations recorded in Comparative Toxicogenomics Database

SNORD115-13 is affected by benzo[a]pyrene [PMID 27901495].